Cnih3: innate immunity interactions
Curated in InnateDB. Organism: Mus musculus.

Tal1 interacts with Cnih3 (physical association; Cnih3 dna). chromatin immunoprecipitation assay, hematopoietic progenitor cell, hematopoietic cell line, PMID 19346495